Reaction: ATP + Coenzyme A + 4-Hydroxybenzoate <-> Diphosphate + AMP + 4-Hydroxybenzoyl-CoA (SABIO-RK)

Thauera aromatica: 4-hydroxybenzoate---CoA ligase (EC 6.2.1.27).
  - ATP + 4-Hydroxybenzoate + Coenzyme A => 4-Hydroxybenzoyl-CoA + Diphosphate + AMP; 30 °C; concentration(ATP) 0.004 M, concentration(Coenzyme A) 0.002 M, concentration(4-Hydroxybenzoate) 1.5e-05 to 0.001 M, Km(4-Hydroxybenzoate) 6.5e-05 ± 5e-06 M, Vmax 5.667e-05 mol s^-1 g^-1